# TreR regulon

Organism: Listeria seeligeri serovar 1/2b str. SLCC3954
Source: RegPrecise 3
Regulator type: Transcription factor
Regulation mode: repressor
Size: 1 genes in 1 operons
Method: comparative genomics reconstruction; positions are relative to the first gene's start codon

Regulated operons:
- treP. Site: AACTTGTATATACAAGTT at -36 (score 6.6). Genes: treP (lse_1171): Trehalose-specific PTS system, EIIABC component (EC 2.7.1.69).

Biological process: Trehalose utilization
Effector: Trehalose-6-phosphate
Regulator family: GntR/Others
Regulator locus tag: lse_1168
Regulog: TreR - Listeriaceae
